MNXR123405: reaction in the MetaNetX namespace

Reaction: an electron-transfer quinol (MNXM162252) + H(+) (MNXM1) + glycine betaine (MNXM289) = an electron-transfer quinone (MNXM2824) + betaine aldehyde hydrate (MNXM7131)
Mass and charge balanced.

The same reaction in each source database:
- MetaCyc RXN0-7231: an electron-transfer quinone + betaine aldehyde hydrate => an electron-transfer quinol + H+ + glycine betaine
- ModelSEED rxn44824: Betaine aldehyde hydrate + ETR-Quinones = H+ + BET + ETR-Quinols
